Curated chemical-gene interactions, Comparative Toxicogenomics Database
Organism: Sus scrofa

Effects on cell and tissue processes:
- the compound inhibits the reaction [Asbestos, Serpentine affects regulation of cell shape], in Aorta, Endothelial Cells, Cells, Cultured (PMID 9400712)

Compound: mannosamine (MeSH C008322)
